itaconic acid
organism not stated, Comparative Toxicogenomics Database, MeSH C005229

Interactions in context:
- ACOD1 protein results in increased chemical synthesis of itaconic acid (PMID 26358042)
